5-Fluorouridine monophosphate (cpd16438) in ModelSEED biochemistry

formula C9H10FN2O9P, charge -2, mass 341.0; SMILES O=c1[nH]c(=O)n([C@@H]2O[C@H](COP(=O)([O-])[O-])[C@@H](O)[C@H]2O)cc1F; InChIKey RNBMPPYRHNWTMA-UAKXSSHOSA-L

Synonyms: 5-F-UMP; 5-fluorouridine 5'-monophosphate; 5-fluorouridine 5'-phosphate; fosfluoridine

KEGG C16634; MetaCyc CPD-22690; ChEBI 147410; BiGG 5flurimp

Formed in:
- PRPP + 5-FU <=> PPi + 5-Fluorouridine monophosphate (rxn11759, EC 2.4.2.10)
- ATP + 5-Fluorouridine <=> ADP + H+ + 5-Fluorouridine monophosphate (rxn11760, EC 2.7.1.48)
Consumed in:
- H2O + 5-Fluorouridine monophosphate => Phosphate + 5-Fluorouridine (rxn60007)